Pathway figure: TLR4 signaling: The MyD88-dependent pathway through PDCD4
Paper: Have Tumor Suppressor PDCD4 and its Counteragent Oncogenic miR-21 Gone Rogue?. Matthew R. Young, et al. Mol Interv. 2010 Apr;10(2):76-79. PMC2895370, Figure 1
Possible Homo sapiens genes, matched automatically to the figure's text: TLR4, MYD88, PDCD4

Caption: TLR4 signaling: The MyD88-dependent pathway through PDCD4. LPS activates TLR4 and stimulates activation of the MyD88-dependent early-phase activation of NF-κB, which leads to an increase in miR-21 expression. miR-21 inhibits PDCD4 expression via translational regulation. PDCD4 regulates IL-10 expression by post-transcriptional regulation, possibly by inhibiting translation. PDCD4 appears to positively regulate NF-κB activity and consequent IL-6 expression.
